Protein lipoylation via endogenous pathway in Escherichia coli O6:K15:H31 (strain 536 / UPEC)

Class: Protein modification

Sub-pathway: protein N(6)-(lipoyl)lysine from octanoyl-[acyl-carrier-protein]
Step 1 of 2: Octanoyltransferase, gene lipB (ECP_0660), UniProt Q0TK43, EC 2.3.1.181
  octanoyl-[ACP] + L-lysyl-[protein] = N(6)-octanoyl-L-lysyl-[protein] + holo-[ACP] + H(+) [RHEA:17665]
  Location: Cytoplasm
  Function: Catalyzes the transfer of endogenously produced octanoic acid from octanoyl-acyl-carrier-protein onto the lipoyl domains of lipoate-dependent enzymes. Lipoyl-ACP can also act as a substrate although octanoyl-ACP is likely to be the physiological substrate.
  Evidence for the pathway: by sequence model
Step 2 of 2: Lipoyl synthase, gene lipA (ECP_0658), UniProt Q0TK45, EC 2.8.1.8
  [[Fe-S] cluster scaffold protein carrying a second [4Fe-4S](2+) cluster] + N(6)-octanoyl-L-lysyl-[protein] + 2 oxidized [2Fe-2S]-[ferredoxin] + 2 S-adenosyl-L-methionine + 4 H(+) = [[Fe-S] cluster scaffold protein] + N(6)-[(R)-dihydrolipoyl]-L-lysyl-[protein] + 4 Fe(3+) + 2 hydrogen sulfide + 2 5'-deoxyadenosine + 2 L-methionine + 2 reduced [2Fe-2S]-[ferredoxin] [RHEA:16585]
  Cofactors: [4Fe-4S] cluster
  Location: Cytoplasm
  Function: Catalyzes the radical-mediated insertion of two sulfur atoms into the C-6 and C-8 positions of the octanoyl moiety bound to the lipoyl domains of lipoate-dependent enzymes, thereby converting the octanoylated domains into lipoylated derivatives.
  Evidence for the pathway: by sequence model
